Structural insights into substrate binding, residue contributions, and catalytic mechanism of phosphopantetheine adenylyltransferase from Helicobacter pylori
Structural insights into substrate binding, residue contributions, and catalytic mechanism of phosphopantetheine adenylyltransferase from Helicobacter pylori
. I-Ting Ko, et al. Biosci Rep. 2025 Aug;45(8). PMC12784347, F1

The biosynthetic pathway of coenzyme A in bacteria is illustrated, emphasizing the step catalyzed by phosphopantetheine adenylyltransferase (PPAT), highlighted in a black box. The asterisk (*) indicates that bacteria utilize a single-gene product to catalyze reactions during these two steps
